Flurazepam
Homo sapiens, Comparative Toxicogenomics Database, MeSH D005479

Flurazepam results in decreased activity of protein:
- KCNH2 (PMID 28551711)
